Organism: Salmonella enteritidis PT4 (strain P125109)

Sub-pathway: D-glyceraldehyde 3-phosphate and glycerone phosphate from D-glucose
Step 2 of 4: Glucose-6-phosphate isomerase, gene pgi (SEN3987), UniProt B5QYI4, EC 5.3.1.9
  alpha-D-glucose 6-phosphate = beta-D-fructose 6-phosphate [RHEA:11816]
  Location: Cytoplasm
  Evidence for the pathway: by sequence model
Step 3 of 4: ATP-dependent 6-phosphofructokinase, gene pfkA (SEN3852), UniProt B5QWZ5, EC 2.7.1.11
  beta-D-fructose 6-phosphate + ATP = beta-D-fructose 1,6-bisphosphate + ADP + H(+) [RHEA:16109]
  Cofactors: Mg(2+)
  Regulation: Allosterically activated by ADP and other diphosphonucleosides, and allosterically inhibited by phosphoenolpyruvate.
  Location: Cytoplasm
  Evidence for the pathway: by sequence model

Sub-pathway: D-glyceraldehyde 3-phosphate from glycerone phosphate
Step 1 of 1: Triosephosphate isomerase, gene tpiA (SEN3871), UniProt B5QX14, EC 5.3.1.1
  D-glyceraldehyde 3-phosphate = dihydroxyacetone phosphate [RHEA:18585]
  Location: Cytoplasm
  Evidence for the pathway: by sequence model

Sub-pathway: pyruvate from D-glyceraldehyde 3-phosphate
Step 2 of 5: Phosphoglycerate kinase, gene pgk (SEN2912), UniProt B5QXJ6, EC 2.7.2.3
  (2R)-3-phosphoglycerate + ATP = (2R)-3-phospho-glyceroyl phosphate + ADP [RHEA:14801]
  Location: Cytoplasm
  Evidence for the pathway: by sequence model
Step 3 of 5: 2,3-bisphosphoglycerate-dependent phosphoglycerate mutase, gene gpmA (SEN0717), UniProt B5QX43, EC 5.4.2.11
  (2R)-2-phosphoglycerate = (2R)-3-phosphoglycerate [RHEA:15901]
  Function: Catalyzes the interconversion of 2-phosphoglycerate and 3-phosphoglycerate.
  Evidence for the pathway: by sequence model
Step 3 of 5: Probable phosphoglycerate mutase GpmB, gene gpmB (SEN4341), UniProt B5R3B7, EC 5.4.2.-
  (2R)-2-phosphoglycerate = (2R)-3-phosphoglycerate [RHEA:15901]
  Evidence for the pathway: by sequence model
Step 4 of 5: Enolase, gene eno (SEN2791), UniProt B5QW40, EC 4.2.1.11
  (2R)-2-phosphoglycerate = phosphoenolpyruvate + H2O [RHEA:10164]
  Cofactors: Mg(2+)
  Location: Cytoplasm. Secreted. Cell surface
  Function: Catalyzes the reversible conversion of 2-phosphoglycerate (2-PG) into phosphoenolpyruvate (PEP). It is essential for the degradation of carbohydrates via glycolysis.
  Evidence for the pathway: by sequence model

Pathway: glycolysis (carbohydrate degradation) in Salmonella enteritidis PT4 (strain P125109).
